Relations of Homo sapiens GABBR2 in Comparative Toxicogenomics Database, through Pathway Commons
Gene-to-gene relations here were derived automatically, often by joining two papers through a shared chemical. They need not mean that one gene acts on the other.

GABBR2 has its expression controlled by ESR2; NOG [PMID 27188386]; TGFB1 [PMID 30165855].
GABBR2 has its state changed by ABAT [PMID 11125035, 15627515]; ADRA1A [PMID 15627515, 20030735]; ADRA1B [PMID 15627515, 20030735]; ADRA1D [PMID 15627515, 20030735]; ADRA2A [PMID 15627515, 20030735]; ADRA2B [PMID 15627515, 20030735]; ADRA2C [PMID 15627515, 20030735]; AGT [PMID 15627515, 18331727]; AKT1 [PMID 15627515, 16094411]; ATP2B1 [PMID 15627515, 16452157]; ATP2B4 [PMID 15627515, 16452157]; BDKRB1 [PMID 15627515]; BDKRB2 [PMID 15363968, 15627515, 17571167, 18054572]; C5 [PMID 15627515, 19284563, 19346296]; CASR [PMID 15627515, 17041782, 19781536, 21562303]; CAV3 [PMID 15627515, 21294223]; CCL11 [PMID 10984371, 15627515]; CCL13 [PMID 10984371, 15627515]; CCL2 [PMID 10984371, 15627515, 16771778]; CCL5 [PMID 10984371, 15627515]; CCL7 [PMID 10984371, 15627515]; CCR10 [PMID 12055238, 15627515]; CCR4 [PMID 12055238, 15627515]; CCR8 [PMID 12055238, 15627515]; CCR9 [PMID 12055238, 15627515].
GABBR2 has its state changed by CD28 [PMID 14607919, 15627515]; CHRM1 [PMID 12456425, 15627515]; CHRNA7 [PMID 15627515, 21051662, 21715663]; CHRNB2 [PMID 15627515, 21715663]; CXCL10 [PMID 15627515, 25833952]; CXCL12 [PMID 10984371, 11872090, 15627515]; CXCL2 [PMID 15627515, 25833952]; CXCL5 [PMID 15627515, 25833952]; CXCL8 [PMID 10984371, 11298490, 15627515, 15748943]; CXCL9 [PMID 12517959, 15627515, 25833952]; CXCR1 [PMID 11298490, 12055238, 15627515]; CXCR2 [PMID 11298490, 15627515, 25833952]; CXCR3 [PMID 12055238, 12517959, 15627515, 25833952]; CXCR4 [PMID 12055238, 15627515]; CXCR5 [PMID 12055238, 15627515]; CYP2E1 [PMID 15627515, 19028543]; CYSLTR1 [PMID 8014876, 9934474, 10391245, 10462554, 10509933, 11093801 and 6 more]; CYSLTR2 [PMID 11093801, 15627515]; EDN1 [PMID 15627515, 19429182]; EGF [PMID 11527950, 15627515]; ESR1 [PMID 11125035, 15627515, 19211896]; F2 [PMID 2125206, 15627515, 22244921]; F2RL1 [PMID 15627515, 16793902, 17571167]; F2RL3 [PMID 15627515, 16702038]; GAD1 [PMID 9634146, 11125035, 11875278, 12376704, 15368530, 15571623 and 1 more].
GABBR2 has its state changed by GPBAR1 [PMID 15627515, 23022524]; HCAR3 [PMID 15627515, 19237584]; HRH1 [PMID 2419744, 11238657, 15627515, 19443731, 32061592]; HRH4 [PMID 11181941, 15627515, 17507084]; IFNG [PMID 15627515, 23747339, 26609140]; IL1B [PMID 15627515, 23747339]; ITPR1 [PMID 15627515, 17241155]; KCNN4 [PMID 14985237, 15627515]; KDR [PMID 15627515]; KNG1 [PMID 10535458, 15363968, 15627515, 18054572]; OR1D2 [PMID 15627515, 21454470]; P2RX3 [PMID 12694404, 15627515]; P2RX7 [PMID 15627515]; P2RY1 [PMID 12694404, 15627515]; P2RY2 [PMID 15627515]; P2RY4 [PMID 12694404, 15627515]; PAFAH1B1 [PMID 15001556, 15627515]; PDGFB [PMID 15627515, 19576918]; PKD1 [PMID 15001556, 15627515]; PKD2 [PMID 15001556, 15627515]; PLA2G1B [PMID 15528384, 15627515]; PON2 [PMID 15627515, 16141008]; PRKCE [PMID 15627515, 16793902]; PRKD1 [PMID 15471852, 15627515]; PTGDR2 [PMID 15627515, 16256979].
GABBR2 has its state changed by PTGIR [PMID 15627515]; PTH [PMID 15627515, 16094769]; RYR1 [PMID 15627515, 16372898, 18719443, 19191329]; SCT [PMID 1220513, 15627515]; SLC6A1 [PMID 11125035, 15627515, 15981712, 21748804, 28621878]; SLC6A11 [PMID 11125035, 15627515, 21748804]; SLC6A13 [PMID 11125035, 15627515, 21748804]; SLC7A5 [PMID 11125035, 27818298]; SPHK1 [PMID 15627515]; STIM1 [PMID 15627515, 18439569]; TGFA [PMID 9263032, 11527950, 15627515]; TGFB1 [PMID 15627515, 15703175]; TNF [PMID 15627515, 18704935, 23747339, 26609140]; TRPA1 [PMID 15627515, 17314320, 17684094, 19507004]; TRPC1 [PMID 15627515, 24953315]; TRPC6 [PMID 11535132, 14551041, 15627515, 21562303]; TRPM2 [PMID 15627515, 22036725]; TRPM7 [PMID 15627515, 19515901]; TRPV1 [PMID 11606325, 15627515, 16597917, 17332266, 17508023, 19602228]; TRPV2 [PMID 15627515]; TRPV4 [PMID 15627515, 18355916]; TRPV5 [PMID 15627515, 23747339]; TRPV6 [PMID 15627515, 17292493, 19996302, 21146870, 30170189]; VEGFA [PMID 14551041, 15627515, 30524369].
GABBR2 is affected by 1-(3-chlorophenyl)piperazine [PMID 21729720]; 17beta-estradiol [PMID 14699072, 19619570, 20404318, 21185374, 30165855]; 2,3,7,8-tetrachlorodibenzodioxine [PMID 16704738, 19619570, 33387578]; 3,3-diphenyl-N-(1-phenylethyl)-1-propanamine [PMID 15627515]; 3,4-Methylenedioxyamphetamine [PMID 21729720]; 8-Br-cAMP [PMID 22079614]; Aflatoxin B2 alpha [PMID 30157460]; Arsenic [PMID 25304211]; Arsenic Trioxide [PMID 15761015]; Bisphenol B [PMID 28591870]; CGP 52608 [PMID 28238834]; CH-223191 [PMID 28655636]; Ca ++ [PMID 15627515]; Manganese [PMID 32659473]; Methylone [PMID 21729720]; S-(1,2-dichlorovinyl)-L-cysteine [PMID 35811015]; aldehyde [PMID 25014914]; all-trans-retinoic acid [PMID 21934132, 23830798]; amphetamine [PMID 21729720]; benzo[a]pyrene [PMID 27901495]; benzo[e]pyrene [PMID 30157460]; bisphenol A [PMID 24284790, 28591870, 28711546, 29275510, 31601247, 32156529]; butanal [PMID 26079696]; carbamazepine [PMID 25979313]; cobalt dichloride [PMID 19320972].
GABBR2 is affected by diazinon [PMID 22964155]; dioxygen [PMID 26516004]; dorsomorphin [PMID 27188386]; entinostat [PMID 26272509, 27188386]; ethyl methanesulfonate [PMID 23649840]; ethylene glycol bis(2-aminoethyl)tetraacetic acid [PMID 15627515]; formaldehyde [PMID 23649840, 28937961]; gabapentin; gamma-aminobutyric acid [PMID 11125035, 21729720]; lead(0) [PMID 28903495]; lipopolysaccharide [PMID 35811015]; methamphetamine [PMID 21729720]; methapyrilene [PMID 30157460]; methyl methanesulfonate [PMID 23649840, 26011545]; paracetamol [PMID 26690555]; pentanal [PMID 26079696]; propanal [PMID 26079696]; quercitrin [PMID 25193878]; raloxifene hydrochloride [PMID 21185374]; sodium arsenite [PMID 28589171, 34032870]; trifluoperazine [PMID 15627515]; troglitazone [PMID 19140230]; valproic acid [PMID 23179753, 24935251, 25979313, 26272509, 27188386, 28001369].
GABBR2 is in a complex with GABBR1 [PMID 9872316, 14681455]; RORA.